Reaction: nitrite + H(+) + acetone + H2O2 = O2 + 2-nitropropane + H2O
Mass and charge balanced.
Compounds:
- nitrite (MNXM107; chebi:16301), NO2, charge -1, SMILES O=N[O-]
- H(+) (MNXM1; mnx:PROTON), H, charge 1, SMILES [H+]
- acetone (MNXM398; chebi:15347), C3H6O, charge 0, SMILES CC(C)=O
- H2O2 (MNXM732620; chebi:16240), H2O2, charge 0, SMILES [H]OO[H]
- O2 (MNXM735438; chebi:15379), O2, charge 0, SMILES O=O
- 2-nitropropane (MNXM9868; chebi:16037), C3H7NO2, charge 0, SMILES CC(C)[N+](=O)[O-]
- H2O (WATER; mnx:WATER), H2O, charge 0, SMILES [H]O[H]

The same reaction in each source database:
- SABIO-RK: H2O + O2 + 2-Nitropropane = H2O2 + Acetone + Nitrite

Names: nitroalkane oxidase
EC numbers: 1.7.3.1 (nitroalkane oxidase)
Source identifiers: SABIO-RK 14820
MetaNetX MNXR172642
